One subsystem of Ankrah2021 - Genome scale metabolic model of Drosophila gut microbe Lactobacillus plantarum (BioModels MODEL2002040006), a genome-scale metabolic model of Lactiplantibacillus plantarum: 1 reaction and 1 gene.

- dTDP-6-deoxy-L-mannose + NADP+ <=> dTDP-4-dehydro-6-deoxy-L-mannose + H+ + NADPH in the cytoplasm. DTDP-4-dehydrorhamnose reductase (EC 1.1.1.133), encoded by LpDm1_1777.

Subsystem: Lipopolysaccharide biosynthesis